Caption: The metabolic pathway of pinocembrin.
Paper: Pharmacokinetics, Prostate Distribution and Metabolic Characteristics of Four Representative Flavones after Oral Administration of the Aerial Part of Glycyrrhiza uralensis in Rats. Haifan Liu, et al. Molecules. 2022 May;27(10):3245. PMC9144537, F12
Pathway figure: Pharmacokinetics, Prostate Distribution and Metabolic Characteristics of Four Representative Flavones after Oral Administration of the Aerial Part of Glycyrrhiza uralensis in Rats
